An enzyme

## Reaction
2,5-dihydroxybenzoate = hydroquinone + CO2

## Reactions in KEGG
2,5-Dihydroxybenzoate <=> Hydroquinone + CO2 (R02489)

## Substrates
2,5-dihydroxybenzoate

## Products
hydroquinone; CO2

## Pathways
Tyrosine metabolism (map00350)
Metabolic pathways (map01100)
Microbial metabolism in diverse environments (map01120)

This enzyme is gentisate decarboxylase.
EC 4.1.1.62
Class: Lyases > Carbon-carbon lyases > Carboxy-lyases
Systematic name: 2,5-dihydroxybenzoate carboxy-lyase (hydroquinone-forming)
Also called: 2,5-dihydroxybenzoate decarboxylase; gentisate carboxy-lyase

## History
EC 4.1.1.62 created 1972

## References
Grant DJ and Patel JC. The non-oxidative decarboxylation of p-hydroxybenzoic acid, gentisic acid, protocatechuic acid and gallic acid by Klebsiella aerogenes (Aerobacter aerogenes). Antonie Van Leeuwenhoek 35:325-43 (1969) PMID:5309907
